FZD7/SDC4
Type: complex
Organism: Homo sapiens
Identifier: SIGNOR-C216
Members: FZD7, SDC4

Curated causal relations that act on it:
- FZD7 (Frizzled-7) is a component of FZD7/SDC4 (complex).
  Evidence (PMID 23290138; Homo sapiens, satellite cell, skeletal muscle): We next examined whether endogenous Fzd7 and Sdc4 form a receptor complex in satellite cells […] Therefore, we conclude that Fzd7 and Sdc4 form a co-receptor complex in activated satellite cells.
- SDC4 (Syndecan-4) is a component of FZD7/SDC4 (complex).
  Evidence (PMID 23290138; Homo sapiens, satellite cell, skeletal muscle): We next examined whether endogenous Fzd7 and Sdc4 form a receptor complex in satellite cells […] Therefore, we conclude that Fzd7 and Sdc4 form a co-receptor complex in activated satellite cells.